Ofloxacin
Oryctolagus cuniculus, Comparative Toxicogenomics Database, MeSH D015242

Ofloxacin results in decreased expression of mRNA:
- HAS2, IL1B, IL6 (PMID 23067722)
- TIMP1 (PMID 21903125)

Ofloxacin results in decreased expression of protein:
- COL1A1 (PMID 21903125)
- ITGB1 (PMID 23274517)

Ofloxacin results in increased phosphorylation of protein:
- EGFR, VAV2 (PMID 23274517)

Ofloxacin results in increased expression of mRNA:
- MMP13, MMP3 (PMID 21903125)

Ofloxacin results in increased activity of protein:
- CASP3 (PMID 21903125)

Interactions in context:
- Ofloxacin inhibits the reaction [ABCC1 protein results in increased export of Fluorescein] (PMID 17404811)
- CYBB mutant form inhibits the reaction [Ofloxacin results in decreased expression of ITGB1 protein] (PMID 23274517)
- CYBB mutant form inhibits the reaction [Ofloxacin results in increased abundance of Reactive Oxygen Species] (PMID 23274517)
- CYBB protein affects the reaction [Ofloxacin results in increased phosphorylation of EGFR protein] (PMID 23274517)
- Magnesium inhibits the reaction [Ofloxacin results in increased phosphorylation of EGFR protein] (PMID 23274517)
- RAC1 protein affects the reaction [Ofloxacin results in increased phosphorylation of EGFR protein] (PMID 23274517)
- Magnesium inhibits the reaction [Ofloxacin inhibits the reaction [ITGB1 protein binds to PTK2 protein]] (PMID 23274517)
- Magnesium inhibits the reaction [Ofloxacin inhibits the reaction [ITGB1 protein binds to PXN protein]] (PMID 23274517)
- Magnesium inhibits the reaction [Ofloxacin inhibits the reaction [ITGB1 protein binds to VCL protein]] (PMID 23274517)
- Ofloxacin inhibits the reaction [ITGB1 protein binds to PTK2 protein] (PMID 23274517)
- Ofloxacin inhibits the reaction [ITGB1 protein binds to PXN protein] (PMID 23274517)
- Ofloxacin inhibits the reaction [ITGB1 protein binds to VCL protein] (PMID 23274517)
- Magnesium inhibits the reaction [Ofloxacin results in increased expression of and results in increased activity of RAC1 protein] (PMID 23274517)
- Ofloxacin results in increased expression of and results in increased activity of RAC1 protein (PMID 23274517)
- RAC1 mutant form inhibits the reaction [Ofloxacin results in increased abundance of Reactive Oxygen Species] (PMID 23274517)
- RTKI cpd inhibits the reaction [Ofloxacin results in increased activity of RAC1 protein] (PMID 23274517)
- Magnesium inhibits the reaction [Ofloxacin results in increased phosphorylation of VAV2 protein] (PMID 23274517)
- RTKI cpd inhibits the reaction [Ofloxacin results in increased phosphorylation of VAV2 protein] (PMID 23274517)
